AT1G57770, FAD/NAD(P)-binding oxidoreductase domain-containing protein (Arabidopsis thaliana)

Lipid-related gene in the LIPID MAPS Proteome Database (LMP010205). Gene ID 842152. UniProt Q9FVR9.

Synonyms: F12K22.18
BioCyc pathways: superpathway of carotenoid biosynthesis; trans-lycopene biosynthesis II (plants)
GO function: carotenoid isomerase activity (IBA)
GO process: carotenoid biosynthetic process (IBA)
GO component: chloroplast (IDA)